Text mining of the figure suggests these Homo sapiens genes: DPP4, CCL3, CCL4, CXCL3, CTLA4, CD86, IDO1, TAM, TNF, IFNG, XPO1

Caption: Role of tumor and tumor microenvironment (TME) in ENKTL pathogenesis. The tumor microenvironment (TME) provides an immunosuppressive environment allowing malignant NK cells to proliferate. The malignant cells themselves express LMP1, which upregulate the JAK/STAT and NF-kB oncogenic signaling pathways. They also exert immunosuppressive interactions with exhausted and regulatory T cells by: a) Overexpressing immune checkpoint molecules PD-L1 and CD86, which interact with PD-1 and CTLA4 respectively found on surrounding T cells, b) Coexpressing IDO1, which leads to high expression of immunosuppressive molecules, c) Regulating recruitment of immune cells to the TME by (i) upregulation of chemokines e.g. CCL-3, -4 and -5, and (ii) secretion of dipeptidylpeptidase IV (DPP4), which degrades other chemokines such as CXCLs and inhibits recruitment of normal NK cells. Tumor-associated macrophages (TAMs), via various interactions including PD-L1/PD1 and CD86/CTLA4, potentiate this effect. Some of the key pathways involved in ENKTL pathogenesis highlighted in this figure include: 1) NF-κB, a transcription factor involved in pro-proliferative signaling, is upregulated via both canonical,20 and non-canonical pathways 101 2) Upregulation of JAK3 and STAT3 lead to the constitutive activation of the Janus kinase/signal transducer and activator of transcription (JAK/STAT) pathway which promotes proliferation in ENKTL.18 3) Indoleamine 2,3-dioxygenase 1 (IDO1) is an enzyme that converts tryptophan to kynurenine in the TME. Kynurenine is an immunosuppressive metabolite reported to cause T-cell anergy, apoptosis and suppression of T effector cell function. High coexpression of PD-L1 and IDO1 in tumor cells to be associated with poor overall survival.93 The main signaling pathways involved in tumor pathogenesis are also illustrated and their corresponding therapeutic agents under evaluation are highlighted
Paper: Extranodal NK/T-cell lymphoma: an update of the molecular characterization of the tumor and microenvironment, and its clinical implications. Wee Lee Chan, et al. Lancet Reg Health West Pac. 2025 Sep;62(NA). PMC12541150, F2
Pathway figure: Tumor and tumor microenvironment (TME) in ENKTL pathogenesis
